# NCK2 (NCK adaptor protein 2)

Organism: Homo sapiens
Source: CollecTRI2
Regulator class: other regulator or complex
Content: signed links from curated resources and from text mining of abstracts (ExTRI2); counts in brackets are statements of an increase or a decrease

Repressed targets (2):
- HSP90B1 (heat shock protein 90 beta family member 1): GOA; PMID 16835242
- PPP1R15A (protein phosphatase 1 regulatory subunit 15A): GOA; PMID 16835242
